Relations of Homo sapiens HPF1 in Comparative Toxicogenomics Database, through Pathway Commons

HPF1 is affected by (-)-epigallocatechin 3-gallate [PMID 22079256]; N(alpha)-methyl-L-tryptophan [PMID 31054353]; Resveratrol [PMID 23557933]; aristolochic acid A [PMID 33212167]; benzo[a]pyrene [PMID 27901495]; benzo[a]pyrene diol epoxide I [PMID 20382639]; bisphenol A [PMID 28505145, 29275510, 31601247, 33376534]; chromium(6+) [PMID 30690063]; cobalt dichloride [PMID 19376846]; copper(II) sulfate [PMID 19549813]; cyclosporin A [PMID 25562108]; dicrotophos [PMID 28302478]; ivermectin [PMID 32959892]; ozone [PMID 35430440]; potassium chromate [PMID 22079256, 22714537]; quercetin [PMID 21632981]; sunitinib [PMID 31533062]; temozolomide [PMID 31758290]; valproic acid [PMID 29154799].